Operon: yonK to yonH operon
Species: Bacillus subtilis 168
Database: SubtiWiki

Genes in order:
1. yonK (BSU_21060): unknown
2. yonJ (BSU_21070): unknown
3. yonH (BSU_21090): unknown
